U 0126 (part 6 of 7)
Homo sapiens, Comparative Toxicogenomics Database, MeSH C113580

- U 0126 promotes the reaction [puag-haad results in decreased expression of SP1 protein] (PMID 39171862)
- U 0126 inhibits the reaction [bafilomycin A results in increased expression of SQSTM1 protein] (PMID 34580807)
- U 0126 inhibits the reaction [morusin results in decreased expression of SQSTM1 protein] (PMID 33035517)
- U 0126 inhibits the reaction [Nickel results in increased phosphorylation of SRC protein] (PMID 19403854)
- U 0126 inhibits the reaction [methyllycaconitine results in increased expression of SRR protein] (PMID 24012499)
- U 0126 inhibits the reaction [sodium arsenite results in increased expression of SRRT protein] (PMID 26404762)
- U 0126 inhibits the reaction [bisphenol A results in increased expression of STAR mRNA] (PMID 31075703)
- U 0126 inhibits the reaction [Dasatinib results in increased phosphorylation of STAT1 protein] (PMID 23825585)
- [Tretinoin co-treated with U 0126] results in decreased expression of STAT3 protein (PMID 34058077)
- U 0126 inhibits the reaction [Nicotine results in increased activity of STAT3 protein] (PMID 18448488)
- U 0126 inhibits the reaction [Nicotine results in increased phosphorylation of STAT3 protein] (PMID 18448488)
- U 0126 promotes the reaction [tubocapsenolide A results in decreased phosphorylation of STAT3 protein] (PMID 35024182)
- U 0126 promotes the reaction [[Estradiol co-treated with Progesterone] results in decreased expression of STC1 mRNA] (PMID 20660070)
- U 0126 inhibits the reaction [[Estradiol co-treated with Progesterone] results in decreased expression of STC2 mRNA] (PMID 20660070)
- U 0126 inhibits the reaction [Tretinoin results in increased activity of STS protein] (PMID 16178010)
- [4-(4-fluorophenyl)-2-(4-hydroxyphenyl)-5-(4-pyridyl)imidazole co-treated with 1,3-benzothiazol-2-yl(2-((2-(3-pyridinyl)ethyl)amino)-4-pyrimidinyl)acetonitrile co-treated with U 0126] inhibits the reaction [Isothiocyanates results in increased expression of TERT mRNA] (PMID 23382840)
- [pyrazolanthrone co-treated with SB 203580 co-treated with U 0126] inhibits the reaction [Isothiocyanates results in increased expression of TERT mRNA] (PMID 23382840)
- U 0126 inhibits the reaction [bisphenol A results in decreased activity of TERT protein] (PMID 29192164)
- U 0126 inhibits the reaction [Estradiol results in increased expression of TERT mRNA] (PMID 23409030)
- U 0126 affects the reaction [1-Methyl-4-phenylpyridinium affects the expression of TFDP1 mRNA] (PMID 12710931)
- U 0126 inhibits the reaction [arsenite results in increased expression of and results in increased secretion of TGFA protein] (PMID 36343453)
- U 0126 inhibits the reaction [sulindac sulfide results in increased expression of THBS1 mRNA] (PMID 18261746)
- U 0126 inhibits the reaction [sulindac sulfide results in increased expression of THBS1 protein] (PMID 18261746)
- U 0126 inhibits the reaction [gadodiamide results in increased expression of TIMP1 protein] (PMID 19561517)
- U 0126 inhibits the reaction [N-Methylaspartate results in decreased expression of TJP1 mRNA] (PMID 35257817)
- U 0126 inhibits the reaction [N-Methylaspartate results in decreased expression of TJP1 protein] (PMID 35257817)
- U 0126 inhibits the reaction [2-amino-1-methyl-6-phenylimidazo(4,5-b)pyridine results in increased expression of TNF protein] (PMID 22307971)
- U 0126 inhibits the reaction [Albendazole results in increased secretion of TNF protein] (PMID 20848085)
- U 0126 inhibits the reaction [Allopurinol results in increased expression of TNF mRNA] (PMID 26641773)
- U 0126 inhibits the reaction [[bisphenol A co-treated with Tetradecanoylphorbol Acetate] results in increased expression of TNF protein] (PMID 25128825)
- U 0126 inhibits the reaction [cadmium sulfate results in increased secretion of TNF protein] (PMID 20600713)
- U 0126 inhibits the reaction [Fenbendazole results in increased secretion of TNF protein] (PMID 20848085)
- U 0126 inhibits the reaction [Mebendazole results in increased secretion of TNF protein] (PMID 20848085)
- U 0126 inhibits the reaction [nickel sulfate results in increased expression of TNF protein] (PMID 35499276)
- U 0126 inhibits the reaction [[ochratoxin A co-treated with Citrinin] results in increased expression of TNF mRNA] (PMID 29673704)
- U 0126 inhibits the reaction [oxibendazole results in increased secretion of TNF protein] (PMID 20848085)
- U 0126 inhibits the reaction [Terbinafine results in increased expression of TNF protein] (PMID 20816994)
- U 0126 affects the reaction [1-Methyl-4-phenylpyridinium affects the expression of TP53 mRNA] (PMID 12710931)
- [U 0126 co-treated with 2-(1H-indazol-4-yl)-6-(4-methanesulfonylpiperazin-1-ylmethyl)-4-morpholin-4-ylthieno(3,2-d)pyrimidine] results in increased expression of TP53 protein (PMID 22101421)
- U 0126 inhibits the reaction [[Cisplatin co-treated with chrysin] affects the localization of TP53 protein] (PMID 25770930)
- U 0126 inhibits the reaction [[Cisplatin co-treated with chrysin] results in increased phosphorylation of TP53 protein] (PMID 25770930)
- U 0126 inhibits the reaction [Folic Acid results in increased expression of TP53 protein] (PMID 26056802)
- U 0126 inhibits the reaction [sodium arsenite results in decreased phosphorylation of TP53 protein] (PMID 22706169)
- U 0126 inhibits the reaction [Adenosine Diphosphate promotes the reaction [Cesium-137 results in increased expression of and affects the localization of TP53BP1 protein]] (PMID 32941855)
- U 0126 inhibits the reaction [Adenosine Triphosphate promotes the reaction [Cesium-137 results in increased expression of and affects the localization of TP53BP1 protein]] (PMID 32941855)
- U 0126 affects the reaction [1-Methyl-4-phenylpyridinium affects the expression of TP73 mRNA] (PMID 12710931)
- U 0126 inhibits the reaction [Etoposide affects the localization of TPP2 protein] (PMID 20643100)
- U 0126 inhibits the reaction [Cisplatin results in increased expression of TWIST1 mRNA] (PMID 21618587)
- U 0126 inhibits the reaction [[sodium arsenite results in increased abundance of Arsenic] which results in increased expression of TWIST1 mRNA] (PMID 33396024)
- U 0126 inhibits the reaction [[sodium arsenite results in increased abundance of Arsenic] which results in increased expression of TWIST1 protein] (PMID 33396024)
- U 0126 inhibits the reaction [TXN protein results in decreased susceptibility to Oxygen] (PMID 20812253)
- U 0126 inhibits the reaction [Cyclosporine results in increased expression of TXNIP protein] (PMID 22147139)
- U 0126 inhibits the reaction [Cisplatin results in decreased degradation of TYMP protein] (PMID 21444628)
- U 0126 inhibits the reaction [Cisplatin results in decreased degradation of TYMS protein] (PMID 21444628)
- U 0126 inhibits the reaction [chrysin results in increased expression of UGT1A1 mRNA] (PMID 17256720)
- U 0126 inhibits the reaction [cyanoginosin LR results in increased phosphorylation of VASP protein] (PMID 24677693)
- U 0126 inhibits the reaction [Particulate Matter results in increased expression of VCAM1 protein] (PMID 25876056)
- [1,25-dihydroxyvitamin D co-treated with U 0126] results in increased expression of VDR protein (PMID 15331595)
- U 0126 inhibits the reaction [Estradiol results in increased expression of VDR protein] (PMID 17088408)
- U 0126 inhibits the reaction [Genistein results in increased expression of VDR protein] (PMID 17088408)
- U 0126 inhibits the reaction [glycitein results in increased expression of VDR protein] (PMID 17088408)
- U 0126 inhibits the reaction [isopentenyl pyrophosphate results in increased expression of VDR protein] (PMID 15879110)
- U 0126 inhibits the reaction [4-(3-(2-propyl-3-hydroxy-4-acetyl)phenoxy)propyloxyphenoxy acetic acid results in increased expression of VEGFA mRNA] (PMID 18599600)
- U 0126 inhibits the reaction [4-(3-(2-propyl-3-hydroxy-4-acetyl)phenoxy)propyloxyphenoxy acetic acid results in increased expression of VEGFA protein] (PMID 18599600)
- U 0126 inhibits the reaction [Cadmium Chloride results in increased expression of VEGFA mRNA] (PMID 21984483)
- U 0126 inhibits the reaction [cobaltous chloride results in increased secretion of VEGFA protein] (PMID 20452389)
- U 0126 inhibits the reaction [[nickel chloride results in increased abundance of Nickel] which results in increased secretion of VEGFA protein] (PMID 30724446)
- U 0126 inhibits the reaction [Nickel results in increased expression of VEGFA mRNA] (PMID 19403854)
- U 0126 inhibits the reaction [Oxaliplatin results in increased expression of VEGFA protein] (PMID 18790786)
- U 0126 inhibits the reaction [sodium arsenite results in increased expression of VEGFA mRNA] (PMID 21167264)
- U 0126 inhibits the reaction [sodium arsenite results in increased expression of VEGFA protein] (PMID 21167264, 23968725)
- U 0126 inhibits the reaction [Troglitazone results in increased expression of VEGFA mRNA] (PMID 18599600)
- U 0126 inhibits the reaction [Troglitazone results in increased expression of VEGFA protein] (PMID 18599600)
- U 0126 inhibits the reaction [Arecoline results in increased expression of VIM protein] (PMID 32441858)
- U 0126 inhibits the reaction [Cisplatin results in increased expression of VIM mRNA] (PMID 21618587)
- U 0126 inhibits the reaction [cyanoginosin LR results in increased phosphorylation of VIM protein] (PMID 22960429)
- U 0126 inhibits the reaction [[sodium arsenite results in increased abundance of Arsenic] which results in increased expression of VIM mRNA] (PMID 33396024)
- U 0126 inhibits the reaction [[sodium arsenite results in increased abundance of Arsenic] which results in increased expression of VIM protein] (PMID 33396024)
- U 0126 affects the reaction [1-Methyl-4-phenylpyridinium affects the expression of WEE1 mRNA] (PMID 12710931)
- U 0126 inhibits the reaction [sodium arsenite results in decreased expression of WWOX protein] (PMID 23618899)
- U 0126 inhibits the reaction [trimethyltin chloride results in decreased expression of XIAP protein] (PMID 23423712)
- U 0126 inhibits the reaction [Etoposide results in increased expression of XRCC1 mRNA] (PMID 26046675)
- U 0126 inhibits the reaction [Etoposide results in increased expression of XRCC1 protein] (PMID 26046675)

Effects on cell and tissue processes:
- [Chelating Agents binds to Copper] inhibits the reaction [U 0126 results in increased activation of protein kinase B activity], in HeLa Cells (PMID 30911355)
- [U 0126 co-treated with INS protein] results in increased activation of protein kinase B activity, in Muscle Cells, Cell Line (PMID 28866332)
- U 0126 inhibits the reaction [Asbestos, Crocidolite results in increased activation of protein kinase B activity], in Pleura, Epithelial Cells, Cell Line (PMID 21454801)
- U 0126 inhibits the reaction [butylparaben results in decreased activation of protein kinase B activity], in Trophoblasts, Cell Line (PMID 29319206)
- U 0126 inhibits the reaction [EGF protein results in increased activation of protein kinase B activity], in Pancreas, Cell Line, Tumor (PMID 26109002)
- U 0126 inhibits the reaction [Permethrin inhibits the reaction [INS protein results in increased activation of protein kinase B activity]], in Muscle Cells, Cell Line (PMID 28866332)
- U 0126 results in increased activation of protein kinase B activity, in HeLa Cells (PMID 30911355)
- [Sorafenib co-treated with U 0126] results in increased apoptotic process, in B-Lymphocytes, Cell Line, Tumor (PMID 20117835)
- U 0126 affects the reaction [Nimustine results in increased apoptotic process], in Brain, Cell Line, Tumor (PMID 26418950)
- U 0126 affects the reaction [Temozolomide results in increased apoptotic process], in Brain, Cell Line, Tumor (PMID 26418950)
- [U 0126 co-treated with 2-(2-amino-3-methoxyphenyl)-4H-1-benzopyran-4-one] inhibits the reaction [Quercetin results in increased apoptotic process], in Lung, Cell Line, Tumor (PMID 14688022)
- [U 0126 co-treated with Doxorubicin] results in increased apoptotic process, in Stomach, Cell Line, Tumor (PMID 31843629)
- U 0126 inhibits the reaction [bryostatin 1 promotes the reaction [Arsenic Trioxide results in increased apoptotic process]], in U937 Cells (PMID 14610070)
- U 0126 inhibits the reaction [Cisplatin results in increased apoptotic process], in Lung, Cell Line, Tumor (PMID 18676776)
- U 0126 inhibits the reaction [cyanoginosin LR results in increased apoptotic process], in HEK293 Cells (PMID 17369605)
- U 0126 inhibits the reaction [[epigallocatechin gallate co-treated with Celecoxib] results in increased apoptotic process], in Lung, Cell Line, Tumor (PMID 16463383)
- U 0126 inhibits the reaction [Gemcitabine results in increased apoptotic process], in Lung, Cell Line, Tumor (PMID 15476743)
- U 0126 inhibits the reaction [Nicotine inhibits the reaction [[Cisplatin co-treated with Etoposide] results in increased apoptotic process]], in Nose, Epithelial Cells, Tumor Cells, Cultured (PMID 20338106)
- U 0126 inhibits the reaction [Nicotine inhibits the reaction [Cisplatin results in increased apoptotic process]], in Lung, Cell Line, Tumor (PMID 18676776)
- U 0126 inhibits the reaction [ochratoxin A results in increased apoptotic process], in Kidney Tubules, Proximal, Epithelial Cells, Cell Line (PMID 25002221)
- U 0126 inhibits the reaction [Oxygen deficiency results in increased apoptotic process], in Human Umbilical Vein Endothelial Cells (PMID 26906511)
- U 0126 inhibits the reaction [PML protein promotes the reaction [Arsenic Trioxide results in increased apoptotic process]], in CHO Cells (PMID 15093545)
- U 0126 inhibits the reaction [Pyocyanine results in increased apoptotic process], in Lung, Epithelial Cells, Cell Line, Tumor (PMID 24316274)
- U 0126 inhibits the reaction [RSL3 compound results in increased apoptotic process], in Kidney Tubules, Proximal, Cell Line, Transformed (PMID 30804470)
- U 0126 inhibits the reaction [Tetrachlorodibenzodioxin results in decreased apoptotic process], in Mammary Glands, Human, Cell Line, Tumor (PMID 16213648)
- U 0126 inhibits the reaction [Tetradecanoylphorbol Acetate promotes the reaction [Arsenic Trioxide results in increased apoptotic process]], in U937 Cells (PMID 14610070)
- U 0126 promotes the reaction [darinaparsin results in increased apoptotic process], in Blood, Cell Line, Tumor (PMID 25316819)
- U 0126 promotes the reaction [Docetaxel results in increased apoptotic process], in Skin, Cell Line, Tumor (PMID 17317842)
- U 0126 promotes the reaction [nickel sulfate results in increased apoptotic process], in Human Umbilical Vein Endothelial Cells (PMID 35499276)
- U 0126 results in increased apoptotic process, in Pancreas, Cell Line, Tumor (PMID 20301194)
- U 0126 inhibits the reaction [polydatin inhibits the reaction [Dopamine results in decreased ATP biosynthetic process]], in Neurons, Cell Line, Tumor (PMID 28980048)
- U 0126 inhibits the reaction [OSM protein results in increased cell-cell adhesion], in Epidermis, Keratinocytes, Cell Line, Transformed (PMID 32076005)
- U 0126 inhibits the reaction [[sodium arsenite results in increased abundance of arsenite] which results in increased cell-cell adhesion], in Epidermis, Keratinocytes, Cell Line, Transformed (PMID 32076005)
- U 0126 inhibits the reaction [bisphenol A results in decreased cell-cell signaling], in Endometrium, Stromal Cells, Cells, Cultured (PMID 28736254)
- U 0126 promotes the reaction [puag-haad results in decreased cell chemotaxis], in Kidney, Cell Line, Tumor (PMID 39171862)
- U 0126 results in decreased cell chemotaxis, in Kidney, Cell Line, Tumor (PMID 39171862)
- U 0126 affects the reaction [ARL6IP5 protein affects the reaction [Paraquat results in increased cell death]], in Neurons, Cell Line, Tumor (PMID 28428137)
- U 0126 affects the reaction [GPX4 protein affects cell death], in Connective Tissue, Cell Line, Tumor (PMID 24439385)
- [U 0126 co-treated with waixenicin A] inhibits the reaction [Bupivacaine results in increased cell death], in Neurons, Cell Line, Tumor (PMID 34060177)
- [U 0126 co-treated with waixenicin A] inhibits the reaction [[Bupivacaine results in increased susceptibility to Glucose] which results in increased cell death], in Neurons, Cell Line, Tumor (PMID 34060177)
- U 0126 inhibits the reaction [Arsenic Trioxide results in increased cell death], in Bone Marrow, Myeloid Cells, Cell Line, Tumor (PMID 15093545)
- U 0126 inhibits the reaction [[Bupivacaine results in increased susceptibility to Glucose] which results in increased cell death], in Neurons, Cell Line, Tumor (PMID 34060177)
- U 0126 inhibits the reaction [erastin results in increased cell death], in Connective Tissue, Cell Line, Tumor (PMID 18355723)
- U 0126 inhibits the reaction [erastin results in increased cell death], in Fibroblasts, Cell Line, Tumor (PMID 17568748)
- U 0126 inhibits the reaction [RSL3 compound results in increased cell death], in Connective Tissue, Cell Line, Tumor (PMID 18355723)
- U 0126 inhibits the reaction [RSL3 compound results in increased cell death], in Fibroblasts, Cell Line, Tumor (PMID 18355723)
- U 0126 inhibits the reaction [Gefitinib promotes the reaction [Tretinoin results in increased cell differentiation]], in HL-60 Cells (PMID 18305561)
- U 0126 inhibits the reaction [erastin results in decreased cell growth], in Connective Tissue, Cell Line, Tumor (PMID 18355723)
- U 0126 inhibits the reaction [erastin results in decreased cell growth], in Fibroblasts, Cell Line, Tumor (PMID 17568748)
- U 0126 inhibits the reaction [Estradiol results in increased cell growth], in Breast, Cell Line, Tumor (PMID 26234195)
- U 0126 inhibits the reaction [GPX4 protein affects cell growth], in Kidney, Cell Line, Tumor (PMID 24439385)
- U 0126 inhibits the reaction [perfluorooctane sulfonic acid promotes the reaction [Estradiol results in increased cell growth]], in Breast, Cell Line, Tumor (PMID 26234195)
- U 0126 inhibits the reaction [perfluorooctanoic acid promotes the reaction [Estradiol results in increased cell growth]], in Breast, Cell Line, Tumor (PMID 26234195)
- U 0126 inhibits the reaction [RSL3 compound results in decreased cell growth], in Connective Tissue, Cell Line, Tumor (PMID 18355723)
- U 0126 inhibits the reaction [RSL3 compound results in decreased cell growth], in Fibroblasts, Cell Line, Tumor (PMID 18355723)
- U 0126 inhibits the reaction [Arecoline results in increased cell migration], in Kidney, Cell Line, Transformed (PMID 32441858)
- U 0126 inhibits the reaction [Benzo(a)pyrene results in increased cell migration], in Breast, Epithelial Cells, Cell Line, Transformed (PMID 25724548)
- U 0126 inhibits the reaction [Benzo(a)pyrene results in increased cell migration], in MCF-7 Cells (PMID 25724548)
- U 0126 promotes the reaction [N-(oxo-5,6-dihydrophenanthridin-2-yl)-N,N-dimethylacetamide hydrochloride results in decreased cell migration], in Ovary, Cell Line, Tumor (PMID 27668317)
- U 0126 promotes the reaction [puag-haad results in decreased cell migration], in Kidney, Cell Line, Tumor (PMID 39171862)
- U 0126 results in decreased cell migration, in Ovary, Cell Line, Tumor (PMID 27668317)
- U 0126 results in decreased cell migration, in Kidney, Cell Line, Tumor (PMID 39171862)
- [2-(4-morpholinyl)-8-phenyl-4H-1-benzopyran-4-one results in increased susceptibility to U 0126] which results in decreased cell population proliferation, in Uvea, Cell Line, Tumor (PMID 19661225)
- [Arsenic Trioxide co-treated with U 0126] results in decreased cell population proliferation, in Bone Marrow, Cell Line, Tumor (PMID 34058077)
- [Sirolimus results in increased susceptibility to U 0126] which results in decreased cell population proliferation, in Uvea, Cell Line, Tumor (PMID 19661225)
- [U 0126 co-treated with Acetylcysteine co-treated with pyrazolanthrone] inhibits the reaction [dihydromyricetin results in decreased cell population proliferation], in Lung, Cell Line, Tumor (PMID 27539140)
- [U 0126 co-treated with alpha-cyano-(3,4-dihydroxy)-N-benzylcinnamide] inhibits the reaction [Nicotine results in increased cell population proliferation], in Urinary Bladder, Epithelial Cells, Cell Line, Tumor (PMID 18448488)
- [U 0126 co-treated with EGFR protein] results in decreased cell population proliferation, in MCF-7 Cells (PMID 24758408)
- U 0126 inhibits the reaction [4-(N-methyl-N-nitrosamino)-1-(3-pyridyl)-1-butanone results in increased cell population proliferation], in Stomach, Cell Line, Tumor (PMID 18805435)
- U 0126 inhibits the reaction [Chlorpyrifos results in increased cell population proliferation], in Colon, Cell Line, Tumor (PMID 26514924)
- U 0126 inhibits the reaction [Chlorpyrifos results in increased cell population proliferation], in Colon, Cell Line (PMID 26514924)
- U 0126 inhibits the reaction [CPG-oligonucleotide results in increased cell population proliferation], in B-Lymphocytes, Cells, Cultured (PMID 17209053)
- U 0126 inhibits the reaction [dihydromyricetin results in decreased cell population proliferation], in Lung, Cell Line, Tumor (PMID 27539140)
- U 0126 inhibits the reaction [EGF results in increased cell population proliferation], in Cecum, Cell Line, Tumor (PMID 28974440)
- U 0126 inhibits the reaction [Glucose results in increased cell population proliferation], in Aorta, Muscle, Smooth, Vascular, Cells, Cultured (PMID 20962025)
- U 0126 inhibits the reaction [indeno(1,2,3-cd)pyrene results in increased cell population proliferation], in Cell Line, Tumor, Precursor Cells, B-Lymphoid (PMID 35687267)
- U 0126 inhibits the reaction [Nicotine results in increased cell population proliferation], in Stomach, Cell Line, Tumor (PMID 20061081)
- U 0126 inhibits the reaction [O(2)-(2,4-dinitrophenyl) 1-((4-ethoxycarbonyl)piperazin-1-yl)diazen-1-ium-1,2-diolate results in decreased cell population proliferation], in Liver, Cell Line, Tumor (PMID 14566972)
- U 0126 inhibits the reaction [ochratoxin A results in decreased cell population proliferation], in Kidney Tubules, Proximal, Epithelial Cells, Cell Line (PMID 25002221)
- U 0126 inhibits the reaction [ortho-topolin riboside results in decreased cell population proliferation], in A549 Cells (PMID 35066937)
- U 0126 inhibits the reaction [Particulate Matter results in decreased cell population proliferation], in Keratinocytes, Cell Line (PMID 25336953)
- U 0126 promotes the reaction [chrysophanic acid results in decreased cell population proliferation], in Breast, Cell Line, Tumor (PMID 30300626)
- U 0126 promotes the reaction [chrysophanic acid results in decreased cell population proliferation], in MCF-7 Cells (PMID 30300626)
- U 0126 promotes the reaction [cupric oxide analog results in decreased cell population proliferation], in Keratinocytes, Cell Line (PMID 25336953)
- U 0126 promotes the reaction [Docetaxel results in decreased cell population proliferation], in Prostate, Cell Line, Tumor (PMID 14506750)
- U 0126 results in decreased cell population proliferation, in Mammary Glands, Human, Cell Line, Tumor (PMID 21233418)
- U 0126 results in decreased cell population proliferation, in Neurons, Cell Line, Tumor (PMID 16239399)
- U 0126 results in decreased cell population proliferation, in Schwann Cells, Cell Line, Tumor (PMID 16239399)
- U 0126 results in decreased cell population proliferation, in MCF-7 Cells (PMID 24758408, 30300626)
- U 0126 results in decreased cell population proliferation, in Breast, Cell Line, Tumor (PMID 30300626)
- U 0126 results in decreased cell population proliferation, in Ovary, Epithelial Cells, Cell Line, Tumor (PMID 37562720)
- Arsenic Trioxide promotes the reaction [U 0126 results in decreased cellular metabolic process], in Bone Marrow, Cell Line, Tumor (PMID 34058077)
- [morusin co-treated with U 0126] results in decreased cellular metabolic process, in A549 Cells (PMID 33035517)
- [morusin co-treated with U 0126] results in decreased cellular metabolic process, in Lung, Cell Line, Tumor (PMID 33035517)
- Tretinoin inhibits the reaction [U 0126 results in decreased cellular metabolic process], in Bone Marrow, Cell Line, Tumor (PMID 34058077)
- U 0126 affects the reaction [bisphenol A affects cellular metabolic process], in HT29 Cells (PMID 34743013)
- U 0126 affects the reaction [bisphenol AF affects cellular metabolic process], in MCF-7 Cells (PMID 30590302)
- U 0126 affects the reaction [ERBB2 protein affects the reaction [sodium arsenite affects cellular metabolic process]], in Urothelium, Cell Line, Transformed (PMID 32890875)
- [U 0126 co-treated with Doxorubicin] results in decreased cellular metabolic process, in Stomach, Cell Line, Tumor (PMID 31843629)
- U 0126 inhibits the reaction [Curcumin results in decreased cellular metabolic process], in Thyroid Gland, Cell Line, Tumor (PMID 34634291)
- U 0126 inhibits the reaction [erastin results in decreased cellular metabolic process], in Kidney Tubules, Proximal, Cell Line, Transformed (PMID 30804470)
- U 0126 promotes the reaction [Arsenic Trioxide results in decreased cellular metabolic process], in Bone Marrow, Cell Line, Tumor (PMID 34058077)
- U 0126 promotes the reaction [N-(oxo-5,6-dihydrophenanthridin-2-yl)-N,N-dimethylacetamide hydrochloride results in decreased cellular metabolic process], in Ovary, Cell Line, Tumor (PMID 27668317)
- U 0126 results in decreased cellular metabolic process, in Ovary, Cell Line, Tumor (PMID 27668317)
- U 0126 results in decreased cellular metabolic process, in A549 Cells (PMID 33035517)
- U 0126 results in decreased cellular metabolic process, in Lung, Cell Line, Tumor (PMID 33035517)
- U 0126 results in decreased cellular metabolic process, in HT29 Cells (PMID 34743013)
- U 0126 results in decreased cellular metabolic process, in Ovary, Epithelial Cells, Cell Line, Tumor (PMID 37562720)
- U 0126 results in decreased cellular metabolic process, in Bone Marrow, Cell Line, Tumor (PMID 34058077)
- U 0126 results in increased cellular metabolic process, in Urinary Bladder, Cell Line, Tumor (PMID 31678612)
- U 0126 inhibits the reaction [Atrazine affects cellular nitric oxide homeostasis], in Ovarian Follicle, Cell Line (PMID 27431321)
- U 0126 inhibits the reaction [propazine affects cellular nitric oxide homeostasis], in Ovarian Follicle, Cell Line (PMID 27431321)
- U 0126 inhibits the reaction [Simazine affects cellular nitric oxide homeostasis], in Ovarian Follicle, Cell Line (PMID 27431321)
- U 0126 inhibits the reaction [terbutylazine affects cellular nitric oxide homeostasis], in Ovarian Follicle, Cell Line (PMID 27431321)
- U 0126 inhibits the reaction [[Benzo(a)pyrene results in increased abundance of benzo(a)pyrene 7,8-diol-9,10-epoxide-N2-deoxyguanosine] which results in increased cellular response to DNA damage stimulus], in Lung, Cell Line, Transformed (PMID 29545172)
- U 0126 results in decreased cellular senescence, in Fibroblasts, Cells, Cultured (PMID 19478560)
- U 0126 results in decreased cellular senescence, in Cell Line, Tumor (PMID 19478560)
- Geraniin promotes the reaction [U 0126 results in decreased chemotaxis], in Mouth, Cell Line, Tumor (PMID 31184425)
- U 0126 promotes the reaction [Geraniin results in decreased chemotaxis], in Mouth, Cell Line, Tumor (PMID 31184425)
- U 0126 results in decreased chemotaxis, in Mouth, Cell Line, Tumor (PMID 31184425)
- U 0126 affects cholesterol metabolic process, in Breast, Cell Line, Tumor (PMID 33393692)
